Impromidine
Rattus norvegicus, Comparative Toxicogenomics Database, MeSH D017446

Interactions in context:
- Impromidine inhibits the reaction [GAST protein modified form results in increased secretion of Histamine] (PMID 2470453)
- Impromidine promotes the reaction [GAST protein modified form results in increased secretion of Acids] (PMID 2470453)

Effects on cell and tissue processes:
- Impromidine inhibits the reaction [GAST protein modified form results in increased histamine secretion mediated by immunoglobulin], in Stomach (PMID 2470453)
- Impromidine results in decreased histamine secretion mediated by immunoglobulin, in Stomach (PMID 2470453)
